Pathway: tRNA-queuosine biosynthesis
Organism: Borrelia duttonii (strain Ly)

Class: tRNA modification

Member: Queuine tRNA-ribosyltransferase, gene tgt (BDU_817), UniProt B5RN03, EC 2.4.2.29
  7-aminomethyl-7-carbaguanine + guanosine(34) in tRNA = 7-aminomethyl-7-carbaguanosine(34) in tRNA + guanine [RHEA:24104]
  Cofactors: Zn(2+)
  Evidence for the pathway: by sequence model
